RPS15: innate immunity interactions
Curated in InnateDB. Organism: Homo sapiens.

RNF2 (RING1B) physically associates with RPS15 (physical association). coimmunoprecipitation, epithelial cell, prostate gland, PMID 24457600